Reaction: adenosine (MNXM1105760) + FADH2 (MNXM1105762) + 3-methyl-2-butenal (MNXM1359) = FAD (MNXM1364149) + indole-3-pyruvate (MNXM315)
Not balanced or not checked.
Compounds:
- adenosine (MNXM1105760; chebi:16335), C10H13N5O4, charge 0, SMILES NC1=NC=NC2=C1N=CN2[C@@H]1O[C@H](CO)[C@@H](O)[C@H]1O
- FADH2 (MNXM1105762; chebi:58307), C27H33N9O15P2, charge -2, SMILES CC1=CC2=C(C=C1C)N(C[C@H](O)[C@H](O)[C@H](O)COP(=O)([O-])OP(=O)([O-])OC[C@H]1O[C@@H](N3C=NC4=C3N=CN=C4N)[C@H](O)[C@@H]1O)C1=C(N2)C(=O)NC(=O)N1
- 3-methyl-2-butenal (MNXM1359; chebi:15825), C5H8O, charge 0, SMILES CC(C)=CC=O
- FAD (MNXM1364149; chebi:57692), C27H33N9O15P2, charge 0, SMILES CC1=CC2=C(C=C1C)N(C[C@H](O)[C@H](O)[C@H](O)COP(=O)(O)OP(=O)(O)OC[C@H]1O[C@@H](N3C=NC4=C3N=CN=C4N)[C@H](O)[C@@H]1O)C1=NC(=O)NC(=O)C1=N2
- indole-3-pyruvate (MNXM315; chebi:17640), C11H8NO3, charge -1, SMILES O=C([O-])C(=O)CC1=CNC2=C1C=CC=C2

The same reaction in each source database:
- ModelSEED: FAD + Indolepyruvate = Adenosine + FADH2 + 3-Methylbut-2-enal

Names: RXN-4641; reac_778

Source identifiers: ModelSEED rxn30845
MetaNetX MNXR179460
